Curated chemical-gene interactions, Comparative Toxicogenomics Database
Organism: Sus scrofa

The compound affects the localization of protein:
- BAX (PMID 19523970)
- CYCS (PMID 23347876)
- RAC1 (PMID 12695417)

The compound results in decreased expression of protein:
- MFN2, OPA1 (PMID 23347876)
- NOS3 (PMID 12695417)

The compound results in increased expression of mRNA:
- CASP6 (PMID 19523970)
- SLC2A1 (PMID 12081571)

The compound results in increased expression of protein:
- DNM1L (PMID 23347876)
- SLC2A1 (PMID 12081571)

The compound results in increased secretion of protein:
- EDN1 (PMID 16391421)

Interactions in context:
- Vitamin E inhibits the reaction [the compound affects the localization of BAX protein] (PMID 19523970)
- Vitamin E inhibits the reaction [the compound results in increased expression of CASP6 mRNA] (PMID 19523970)
- Vitamin E inhibits the reaction [the compound affects the localization of CYCS protein] (PMID 23347876)
- Vitamin E inhibits the reaction [the compound results in increased expression of DNM1L protein] (PMID 23347876)
- Vitamin E inhibits the reaction [the compound results in decreased expression of MFN2 protein] (PMID 23347876)
- Vitamin E inhibits the reaction [the compound results in decreased expression of OPA1 protein] (PMID 23347876)
- Amiloride promotes the reaction [the compound results in increased expression of SLC2A1 mRNA] (PMID 12081571)
- Phloretin promotes the reaction [the compound results in increased expression of SLC2A1 mRNA] (PMID 12081571)
- Phloretin promotes the reaction [the compound results in increased expression of SLC2A1 protein] (PMID 12081571)
- SLC2A1 protein results in decreased susceptibility to the compound (PMID 12081571)

Effects on cell and tissue processes:
- the compound inhibits the reaction [Bradykinin results in increased cGMP biosynthetic process], in Kidney Tubules, Proximal, Cell Line (PMID 12695417)
- the compound results in increased cGMP biosynthetic process, in Kidney Tubules, Proximal, Cell Line (PMID 12695417)
- the compound affects glutathione metabolic process, in LLC-PK1 Cells (PMID 23347876)
- Vitamin E inhibits the reaction [the compound affects glutathione metabolic process], in LLC-PK1 Cells (PMID 23347876)
- the compound affects inner mitochondrial membrane organization, in LLC-PK1 Cells (PMID 23347876)
- the compound results in increased mitochondrial fission, in LLC-PK1 Cells, Mitochondria (PMID 23347876)
- Vitamin E inhibits the reaction [the compound results in increased mitochondrial fission], in LLC-PK1 Cells, Mitochondria (PMID 23347876)
- the compound affects negative regulation of mitochondrial membrane potential, in LLC-PK1 Cells (PMID 23347876)
- Vitamin E inhibits the reaction [the compound affects negative regulation of mitochondrial membrane potential], in LLC-PK1 Cells (PMID 23347876)
- the compound affects outer mitochondrial membrane organization, in LLC-PK1 Cells (PMID 23347876)
- the compound results in increased pore complex assembly, in LLC-PK1 Cells, Mitochondrial Membranes (PMID 23347876)
- Vitamin E inhibits the reaction [the compound results in increased pore complex assembly], in LLC-PK1 Cells, Mitochondrial Membranes (PMID 23347876)
- the compound affects positive regulation of apoptotic process, in LLC-PK1 Cells (PMID 23347876)
- Vitamin E inhibits the reaction [the compound affects positive regulation of apoptotic process], in LLC-PK1 Cells (PMID 23347876)
- the compound affects positive regulation of cellular response to oxidative stress, in LLC-PK1 Cells (PMID 23347876)
- the compound affects positive regulation of release of cytochrome c from mitochondria, in LLC-PK1 Cells (PMID 23347876)
- Vitamin E inhibits the reaction [the compound affects positive regulation of release of cytochrome c from mitochondria], in LLC-PK1 Cells (PMID 23347876)
- 1,2-Dihydroxybenzene-3,5-Disulfonic Acid Disodium Salt inhibits the reaction [the compound results in increased protein modification process], in Kidney Tubules, Proximal, Cell Line (PMID 12695417)
- Acetylcysteine inhibits the reaction [the compound results in increased protein modification process], in Kidney Tubules, Proximal, Cell Line (PMID 12695417)
- the compound results in increased protein modification process, in Kidney Tubules, Proximal, Cell Line (PMID 12695417)
- diphenyleneiodonium inhibits the reaction [the compound results in increased protein modification process], in Kidney Tubules, Proximal, Cell Line (PMID 12695417)
- Quercetin inhibits the reaction [the compound results in increased protein modification process], in Kidney Tubules, Proximal, Cell Line (PMID 12695417)
- Uric Acid inhibits the reaction [the compound results in increased protein modification process], in Kidney Tubules, Proximal, Cell Line (PMID 12695417)
- the compound affects regulation of reactive oxygen species metabolic process, in LLC-PK1 Cells (PMID 23347876)
- Vitamin E inhibits the reaction [the compound affects regulation of reactive oxygen species metabolic process], in LLC-PK1 Cells (PMID 23347876)
- 1,2-Dihydroxybenzene-3,5-Disulfonic Acid Disodium Salt inhibits the reaction [the compound results in increased superoxide anion generation], in Kidney Tubules, Proximal, Cell Line (PMID 12695417)
- Acetylcysteine inhibits the reaction [the compound results in increased superoxide anion generation], in Kidney Tubules, Proximal, Cell Line (PMID 12695417)
- the compound results in increased superoxide anion generation, in Kidney Tubules, Proximal, Cell Line (PMID 12695417)
- Quercetin inhibits the reaction [the compound results in increased superoxide anion generation], in Kidney Tubules, Proximal, Cell Line (PMID 12695417)

Compound: Cyclosporine (MeSH D016572)
